ADP-L-glycero-beta-D-manno-heptose biosynthesis in Burkholderia cenocepacia (strain HI2424)

Class: Nucleotide-sugar biosynthesis

Sub-pathway: ADP-L-glycero-beta-D-manno-heptose from D-glycero-beta-D-manno-heptose 7-phosphate
Step 4 of 4: ADP-L-glycero-D-manno-heptose-6-epimerase, gene hldD (Bcen2424_1053), UniProt A0K5M9, EC 5.1.3.20
  ADP-D-glycero-beta-D-manno-heptose = ADP-L-glycero-beta-D-manno-heptose [RHEA:17577]
  Cofactors: NADP(+)
  Evidence for the pathway: by sequence model
